Ethyl Methanesulfonate
Cyprinus carpio, Comparative Toxicogenomics Database, MeSH D005020

Effects on cell and tissue processes:
- Ethyl Methanesulfonate results in increased micronucleus organization, in Brain, Cells, Cultured (PMID 32700163)
